Organism: Pseudomonas aeruginosa PAO1
Location: Periplasm
General function: Involved in transporter activity
Specific function: Component of the high-affinity histidine permease, a binding-protein-dependent transport system. The other components are proteins hisQ, hisM, and hisP

Gene Ontology
Component: cell part; outer membrane-bounded periplasmic space; periplasmic space
Function: transporter activity
Process: establishment of localization; transport

Protein: Histidine-binding periplasmic protein (hisJ, PA2923)